Pathway figure: Signalling in osteoclast progenitor cells and cross talk with the interferon pathway
Paper: Functions of AP1 (Fos/Jun) in bone development. E Wagner. Ann Rheum Dis. 2002 Nov;61(Suppl 2):ii40-ii42. PMC1766713, F1
Possible Homo sapiens genes, matched automatically to the figure's text: TRAF6, PIK3CD, CSF1, TNFSF11, PIK3R6, FOS, MAPK8, PIK3R3, PIK3CG, TNFRSF11A, MAPK9, PIK3R5, PIK3R4, IFNB1, PIK3CA, IFNA1, IFNAR1, PIK3CB, FOSL1, MAPK10, NFKB1

Caption: Signalling in osteoclast progenitor cells and cross talk with the interferon pathway. For details see also Karsenty and Wagner4).
